2,4,6-trinitrophenol and 2,4-dinitrophenol degradation

7 reactions in ModelSEED biochemistry, ordered through shared intermediates.

1. unnamed reaction (rxn44291): H+ + 2,4,6-trinitrophenol dihydride-Meisenheimer complex, aci-nitro form <=> Nitrite + 2,4-dinitrophenol hydride sigma-complex
2. unnamed reaction (rxn44605): Reduced-Factor-F420 + 2,4-dinitrophenol hydride sigma-complex <=> H+ + Oxidized-Factor-F420 + 2,4-dinitrocyclohexan-1-one
3. unnamed reaction (rxn41358): H+ + Oxidized-Factor-F420 + 2,4,6-trinitrophenol hydride-Meisenheimer complex <=> Reduced-Factor-F420 + 2,4,6-TNP. EC 1.3.98.M5
4. unnamed reaction (rxn48017): NADPH + H+ + 2,4-Dinitrophenol <=> NADP + 2,4-dinitrophenol hydride sigma-complex
5. unnamed reaction (rxn48529): 2,4,6-trinitrophenol dihydride-Meisenheimer complex, aci-nitro form <=> 2,4,6-trinitrophenol dihydride-Meisenheimer complex, nitro form
6. unnamed reaction (rxn42524): H2O + 2,4-dinitrocyclohexan-1-one => 4,6-dinitrohexanoate
7. unnamed reaction (rxn46304): Oxidized-Factor-F420 + 2,4,6-trinitrophenol dihydride-Meisenheimer complex, aci-nitro form <=> Reduced-Factor-F420 + 2,4,6-trinitrophenol hydride-Meisenheimer complex. EC 1.3.98.-

Classes: Nitrophenol Degradation; Phenolic Compound Degradation; Nitroaromatic Compound Degradation; Aromatic Compound Degradation; Degradation/Utilization/Assimilation